myo-inositol biosynthesis (BRENDA pathway; reactions matched in BKMS-react)

- glucose-1-phosphatase (EC 3.1.3.10) [Escherichia coli K-12 agp, yihX]; 4-phytase (EC 3.1.3.26); multiple inositol-polyphosphate phosphatase (EC 3.1.3.62) [Homo sapiens MINPP1; Mus musculus Minpp1]; 5-phytase (EC 3.1.3.72); 3-phytase (EC 3.1.3.8) [Bacillus subtilis subsp. subtilis str. 168 phy]: myo-inositol hexakisphosphate + H2O = 1D-myo-inositol 1,2,4,5,6-pentakisphosphate + phosphate
   note: natural substrates
   ids: KEGG R03371,R07584; MetaCyc RXN-10943,RXN-7920,RXN0-1001; SABIO-RK 3177; BRENDA BR12745,BS415686,BS430425
- fructose-bisphosphatase (EC 3.1.3.11) [Homo sapiens FBP1, FBP2; Mus musculus Fbp1, Fbp2; Saccharomyces cerevisiae S288C FBP1; Escherichia coli K-12 fbp, yggF, glpX; Arabidopsis thaliana CFBP1, CYFBP; Bacillus subtilis subsp. subtilis str. 168 fbp, glpX]; acid phosphatase (EC 3.1.3.2) [Homo sapiens ACP7, ACP5, ACP1, ACP2, ACP3; Mus musculus Acp7, Acp5, Acp1, Acp2, Acp3; Saccharomyces cerevisiae S288C PHO3, PHO5, PHO11, PHO12, DIA3, LTP1; Escherichia coli K-12 aphA; Arabidopsis thaliana PAP10, PAP11, PAP12, PAP13, PAP15, PAP17, PAP18, PAP19, PAP20, PAP21, PAP22, PAP23]; sugar-phosphatase (EC 3.1.3.23) [Escherichia coli K-12 hxpA, hxpB, ybiV, yidA, yigL; Bacillus subtilis subsp. subtilis str. 168 araL]; inositol-phosphate phosphatase (EC 3.1.3.25) [Homo sapiens IMPA1, IMPA2; Mus musculus Impa1, Impa2; Saccharomyces cerevisiae S288C INM1, INM2; Escherichia coli K-12 suhB; Arabidopsis thaliana HISN7, IMPL1, VTC4; Bacillus subtilis subsp. subtilis str. 168 suhB]; 4-phytase (EC 3.1.3.26); inositol-1,4-bisphosphate 1-phosphatase (EC 3.1.3.57) [Homo sapiens BPNT1, INPP1; Mus musculus Bpnt1, Inpp1; Arabidopsis thaliana SAL1, SAL2, SAL3, SAL4]; L-galactose 1-phosphate phosphatase (EC 3.1.3.93) [Arabidopsis thaliana HISN7, VTC4]: myo-inositol phosphate + H2O = myo-inositol + phosphate
   note: Acts on five of the six isomers of myo-inositol phosphate, all except myo-inositol 2-phosphate, but does not act on myo-inositol bearing more than one phosphate group. It also acts on adenosine 2'-phosphate (but not the 3'- or 5'- phosphates), sn-glycerol 3-phosphate and glycerol 2-phosphate. Two isoforms are known |CITS: [9322233]|.; natural substrates
   ids: KEGG R01185,R01187,R07343; MetaCyc MYO-INOSITOL-1OR-4-MONOPHOSPHATASE-RXN,RXN0-5408; SABIO-RK 1422,1424,9216; BRENDA BR26031
- inositol-3-phosphate synthase (EC 5.5.1.4) [Homo sapiens ISYNA1; Mus musculus Isyna1; Saccharomyces cerevisiae S288C INO1; Arabidopsis thaliana IPS1, IPS2, IPS3]: D-glucose 6-phosphate = 1D-myo-inositol 3-phosphate
   note: natural substrates
   ids: KEGG R07324; MetaCyc MYO-INOSITOL-1-PHOSPHATE-SYNTHASE-RXN; SABIO-RK 1181; BRENDA BR262
- 5-dehydro-2-deoxyphosphogluconate aldolase (EC 4.1.2.29) [Bacillus subtilis subsp. subtilis str. 168 iolJ]: 5-dehydro-2-deoxy-D-gluconate 6-phosphate = glycerone phosphate + malonate semialdehyde
   note: Ref: 1. Microbiology(1994) vol.140 2289-2298   Ref: 2. J Biol Chem. (1971) 246(18):5662-75; natural substrates
   ids: KEGG R05378; MetaCyc 4.1.2.29-RXN; BRENDA BR361
- 1L-myo-inositol 1-phosphate cytidylyltransferase (EC 2.7.7.74): CTP + 1L-myo-inositol 1-phosphate = diphosphate + CDP-1L-myo-inositol
   note: natural substrates
   ids: MetaCyc RXN-11877; BRENDA BR49477,BS437342
- CDP-L-myo-inositol myo-inositolphosphotransferase (EC 2.7.8.34): CDP-1L-myo-inositol + 1L-myo-inositol 1-phosphate = CMP + bis(1L-myo-inositol) 3,1'-phosphate 1-phosphate
   note: natural substrates
   ids: MetaCyc RXN-11879; BRENDA BR49479
- 3D-(3,5/4)-trihydroxycyclohexane-1,2-dione acylhydrolase (ring-opening) (EC 3.7.1.22) [Bacillus subtilis subsp. subtilis str. 168 iolD]: 3D-3,5/4-trihydroxycyclohexa-1,2-dione + H2O = 5-deoxy-D-glucuronate
   note: natural substrates
   ids: KEGG R08603; MetaCyc RXN-14149; BRENDA BR50997
- apiose 1-reductase (EC 1.1.1.114); inositol 2-dehydrogenase (EC 1.1.1.18) [Bacillus subtilis subsp. subtilis str. 168 iolG]: myo-inositol + NAD+ = 2,4,6/3,5-pentahydroxycyclohexanone + NADH + H+
   note: natural substrates
   ids: KEGG R01183; MetaCyc MYO-INOSITOL-2-DEHYDROGENASE-RXN; SABIO-RK 1420; BRENDA BR36703,BS187060
- 5-deoxy-glucuronate isomerase (EC 5.3.1.30) [Bacillus subtilis subsp. subtilis str. 168 iolB]: 5-deoxy-D-glucuronate = 5-dehydro-2-deoxy-D-gluconate
   note: natural substrates
   ids: KEGG R08503; MetaCyc RXN-14150; BRENDA BR51006
- myo-inosose-2 dehydratase (EC 4.2.1.44) [Bacillus subtilis subsp. subtilis str. 168 iolE]; no enzyme assigned: 2,4,6/3,5-Pentahydroxycyclohexanone = 3,5/4-trihydroxycyclohexa-1,2-dione + H2O
   note: genes:iolE; natural substrates
   ids: KEGG R02782,R05659; MetaCyc MYO-INOSOSE-2-DEHYDRATASE-RXN; BRENDA BR423,BS1987
- 5-dehydro-2-deoxygluconokinase (EC 2.7.1.92) [Bacillus subtilis subsp. subtilis str. 168 iolC]: ATP + 5-dehydro-2-deoxy-D-gluconate = ADP + 6-phospho-5-dehydro-2-deoxy-D-gluconate
   note: genes: iolC; natural substrates
   ids: KEGG R05661; MetaCyc 5-DEHYDRO-2-DEOXYGLUCONOKINASE-RXN; BRENDA BR47816
Gene names in square brackets are Swiss-Prot proteins with that EC number.